triethylene glycol methyl ether
Homo sapiens, Comparative Toxicogenomics Database, MeSH C000729381

Effects on cell and tissue processes:
- [[Polystyrenes results in increased abundance of Microplastics] which affects metabolic process] which results in decreased abundance of triethylene glycol methyl ether, in Liver, Epithelial Cells, Cell Line, Transformed (PMID 38065500)
